Organism: Vesicomyosocius okutanii subsp. Calyptogena okutanii (strain HA)

Sub-pathway: L-histidine from 5-phospho-alpha-D-ribose 1-diphosphate
Step 1 of 9: ATP phosphoribosyltransferase, gene hisG (COSY_0555), UniProt A5CWJ0, EC 2.4.2.17
  1-(5-phospho-beta-D-ribosyl)-ATP + diphosphate = 5-phospho-alpha-D-ribose 1-diphosphate + ATP [RHEA:18473]
  Location: Cytoplasm
  Function: Catalyzes the condensation of ATP and 5-phosphoribose 1-diphosphate to form N'-(5'-phosphoribosyl)-ATP (PR-ATP). Has a crucial role in the pathway because the rate of histidine biosynthesis seems to be controlled primarily by regulation of HisG enzymatic activity.
  Evidence for the pathway: by sequence model
Step 2 of 9: Phosphoribosyl-ATP pyrophosphatase, gene hisE (COSY_0274), UniProt A5CXC6, EC 3.6.1.31
  1-(5-phospho-beta-D-ribosyl)-ATP + H2O = 1-(5-phospho-beta-D-ribosyl)-5'-AMP + diphosphate + H(+) [RHEA:22828]
  Location: Cytoplasm
  Evidence for the pathway: by sequence model
Step 3 of 9: Phosphoribosyl-AMP cyclohydrolase, gene hisI (COSY_0275), UniProt A5CXC7, EC 3.5.4.19
  1-(5-phospho-beta-D-ribosyl)-5'-AMP + H2O = 1-(5-phospho-beta-D-ribosyl)-5-[(5-phospho-beta-D-ribosylamino)methylideneamino]imidazole-4-carboxamide [RHEA:20049]
  Cofactors: Mg(2+), Zn(2+)
  Location: Cytoplasm
  Function: Catalyzes the hydrolysis of the adenine ring of phosphoribosyl-AMP.
  Evidence for the pathway: by sequence model
Step 4 of 9: 1-(5-phosphoribosyl)-5-[(5-phosphoribosylamino)methylideneamino] imidazole-4-carboxamide isomerase, gene hisA (COSY_0877), UniProt A5CVQ5, EC 5.3.1.16
  1-(5-phospho-beta-D-ribosyl)-5-[(5-phospho-beta-D-ribosylamino)methylideneamino]imidazole-4-carboxamide = 5-[(5-phospho-1-deoxy-D-ribulos-1-ylimino)methylamino]-1-(5-phospho-beta-D-ribosyl)imidazole-4-carboxamide [RHEA:15469]
  Location: Cytoplasm
  Evidence for the pathway: by sequence model
Step 5 of 9: Imidazole glycerol phosphate synthase subunit HisF, gene hisF (COSY_0028), UniProt A5CXY8, EC 4.3.2.10
  5-[(5-phospho-1-deoxy-D-ribulos-1-ylimino)methylamino]-1-(5-phospho-beta-D-ribosyl)imidazole-4-carboxamide + L-glutamine = D-erythro-1-(imidazol-4-yl)glycerol 3-phosphate + 5-amino-1-(5-phospho-beta-D-ribosyl)imidazole-4-carboxamide + L-glutamate + H(+) [RHEA:24793]
  Location: Cytoplasm
  Function: IGPS catalyzes the conversion of PRFAR and glutamine to IGP, AICAR and glutamate. The HisF subunit catalyzes the cyclization activity that produces IGP and AICAR from PRFAR using the ammonia provided by the HisH subunit.
  Evidence for the pathway: by sequence model
Step 6 of 9: Imidazoleglycerol-phosphate dehydratase, gene hisB (COSY_0849), UniProt A5CVR1, EC 4.2.1.19
  D-erythro-1-(imidazol-4-yl)glycerol 3-phosphate = 3-(imidazol-4-yl)-2-oxopropyl phosphate + H2O [RHEA:11040]
  Location: Cytoplasm
  Evidence for the pathway: by sequence model
Step 7 of 9: Histidinol-phosphate aminotransferase, gene hisC (COSY_0853), UniProt A5CVR5, EC 2.6.1.9
  L-histidinol phosphate + 2-oxoglutarate = 3-(imidazol-4-yl)-2-oxopropyl phosphate + L-glutamate [RHEA:23744]
  Cofactors: pyridoxal 5'-phosphate
  Evidence for the pathway: by sequence model

Pathway: L-histidine biosynthesis (amino-acid biosynthesis) in Vesicomyosocius okutanii subsp. Calyptogena okutanii (strain HA).
